MNXR122256: acyl-lipid omega-6 desaturase (cytochrome b5)

Reaction: 1,2-di-(9Z-octadecenoyl)-sn-glycero-3-phosphocholine (MNXM1364449) + 2 a reduced b-type cytochrome (MNXM726611) + O2 (MNXM735438) = 2 an oxidized b-type cytochrome (MNXM726594) + 1-(9Z,12Z-octadecadienoyl)-2-(9Z-octadecenoyl)-sn-glycero-3-phosphocholine (MNXM7977) + 2 H2O (WATER)
Not balanced or not checked.
EC numbers: 1.14.19.22 (acyl-lipid omega-6 desaturase (cytochrome b5))

The same reaction in each source database:
- MetaCyc RXN-8320: 1-oleoyl-2-oleoyl-phosphatidylcholine + dioxygen + 2 a ferrocytochrome b5 + 2 H+ => 1-linoleoyl-2-oleoyl-phosphatidylcholine + 2 H2O + 2 a ferricytochrome b5
